IPA of the genes encompassed by the conserved 166 signatures and belonging to the Wnt signal transduction pathway
Cross-Species Comparison of Human and Mouse Intestinal Polyps Reveals Conserved Mechanisms in Adenomatous Polyposis Coli (APC)-Driven Tumorigenesis. Claudia Gaspar, et al. Am J Pathol. 2008 May;172(5):1363-1380. PMC2329845, Figure 2

IPA of the genes encompassed by the conserved 166 signatures and belonging to the Wnt signal transduction pathway. The canonical Wnt pathway from the IPA database was slightly modified to accommodate additional Wnt target genes., The signaling network is represented graphically as nodes (symbols representing genes) and lines/arrows (biological relationship between the genes according to the legend). Red and green gene symbols denote up- and down-regulated genes, respectively. White symbols denote genes not differentially expressed in the conserved signature.

Text mining of the figure suggests these Homo sapiens genes: WIF1, PIN1, CTNNB1, PARP1, HDAC1, AXIN2, CD44, TCF4, JUN, SOX9
